# MYLK mutation
KEGG variant 4638v1, Homo sapiens
Type: Loss of function
Gene: MYLK  myosin light chain kinase, smooth muscle isoform 1

[Variations]
  mutations; OmimVar: 600922

[Networks]
  Calcium signaling (nt06528)

[Diseases]
  Familial thoracic aortic aneurysm and dissection (H00801)
  Megacystis microcolon intestinal hypoperistalsis syndrome (H01869)

[References]
  Wang L et al. Mutations in myosin light chain kinase cause familial aortic dissections. Am J Hum Genet 87:701-7 (2010) doi:10.1016/j.ajhg.2010.10.006
  Halim D et al. Loss-of-Function Variants in MYLK Cause Recessive Megacystis Microcolon Intestinal Hypoperistalsis Syndrome. Am J Hum Genet 101:123-129 (2017) doi:10.1016/j.ajhg.2017.05.011
